A mathematical model

Component GLCo
  values: GLCo = 50 millimolar
Component GLCi
  values: GLCi = 0.087 millimolar
  d(GLCi)/dtime = v_GLT - v_GLK
Component G6P
  values: G6P = 2.45 millimolar
  d(G6P)/dtime = v_GLK - (v_PGI + 2 * v_trehalose + v_glycogen)
Component F6P
  values: F6P = 0.62 millimolar
  d(F6P)/dtime = v_PGI - v_PFK
Component F16P
  values: F16P = 5.51 millimolar
  d(F16P)/dtime = v_PFK - v_ALD
Component F26P
  values: F26P = 0.02 millimolar
Component TRIO
  values: TRIO = 0.96 millimolar
  d(TRIO)/dtime = 2 * v_ALD - (v_GAPDH + v_G3PDH)
Component BPG
  values: BPG = 0 millimolar
  d(BPG)/dtime = v_GAPDH - v_PGK
Component P3G
  values: P3G = 0.9 millimolar
  d(P3G)/dtime = v_PGK - v_PGM
Component P2G
  values: P2G = 0.12 millimolar
  d(P2G)/dtime = v_PGM - v_ENO
Component PEP
  values: PEP = 0.07 millimolar
  d(PEP)/dtime = v_ENO - v_PYK
Component PYR
  values: PYR = 1.85 millimolar
  d(PYR)/dtime = v_PYK - v_PDC
Component ACE
  values: ACE = 0.17 millimolar
  d(ACE)/dtime = v_PDC - (v_ADH + 2 * v_succinate)
Component P
  values: P = 6.31 millimolar
  d(P)/dtime = v_PGK + v_PYK - (v_GLK + v_PFK + v_ATP + v_trehalose + v_glycogen + 4 * v_succinate)
Component NADH
  values: NADH = 0.39 millimolar
  d(NADH)/dtime = v_GAPDH + 3 * v_succinate - (v_ADH + v_G3PDH)
Component NAD
  values: NAD = 1.2 millimolar
  d(NAD)/dtime = v_ADH + v_G3PDH - (v_GAPDH + 3 * v_succinate)
Component DHAP
  values: Keq_TPI = 0.045
  DHAP = TRIO / (1 + Keq_TPI)
Component GAP
  GAP = TRIO * Keq_TPI / (1 + Keq_TPI)
Component ADP
  values: SUM_P = 4.1 millimolar, Keq_AK = 0.45
  ADP = (SUM_P - sqrt(P^2 * (1 - 4 * Keq_AK) + 2 * SUM_P * P * (4 * Keq_AK - 1) + SUM_P^2)) / (1 - 4 * Keq_AK)
Component ATP
  ATP = (P - ADP) / 2
Component AMP
  AMP = SUM_P - (ATP + ADP)
Component ETOH
  values: ETOH = 50 millimolar
Component GLY
  values: GLY = 0.15 millimolar
Component v_PGI
  values: Km_G6P = 1.4 millimolar, Km_F6P = 0.3 millimolar, Keq_PGI = 0.314, v_max = 339.677 flux
  v_PGI = v_max / Km_G6P * (G6P - F6P / Keq_PGI) / (1 + G6P / Km_G6P + F6P / Km_F6P)
Component v_PGM
  values: Km_P3G = 1.2 millimolar, Km_P2G = 0.08 millimolar, Keq_PGM = 0.19, v_max = 2525.81 flux
  v_PGM = v_max / Km_P3G * (P3G - P2G / Keq_PGM) / (1 + P3G / Km_P3G + P2G / Km_P2G)
Component v_ENO
  values: Km_P2G = 0.04 millimolar, Km_PEP = 0.5 millimolar, Keq_ENO = 6.7, v_max = 365.806 flux
  v_ENO = v_max / Km_P2G * (P2G - PEP / Keq_ENO) / (1 + P2G / Km_P2G + PEP / Km_PEP)
Component v_GLK
  values: Km_GLCi = 0.08 millimolar, Km_G6P = 30 millimolar, Km_ATP = 0.15 millimolar, Km_ADP = 0.23 millimolar, Keq_GLK = 3800, v_max = 226.452 flux
  v_GLK = v_max / (Km_GLCi * Km_ATP) * (GLCi * ATP - G6P * ADP / Keq_GLK) / ((1 + GLCi / Km_GLCi + G6P / Km_G6P) * (1 + ATP / Km_ATP + ADP / Km_ADP))
Component v_GAPDH
  values: Km_GAP = 0.21 millimolar, Km_BPG = 0.0098 millimolar, Km_NAD = 0.09 millimolar, Km_NADH = 0.06 millimolar, v_max_f = 1184.52 flux, v_max_r = 6549.68 flux
  v_GAPDH = (v_max_f * Keq_TPI / (1 + Keq_TPI) * TRIO * NAD / (Km_GAP * Km_NAD) - v_max_r * BPG * NADH / (Km_BPG * Km_NADH)) / ((1 + Keq_TPI / (1 + Keq_TPI) * TRIO / Km_GAP + BPG / Km_BPG) * (1 + NAD / Km_NAD + NADH / Km_NADH))
Component v_PGK
  values: Km_BPG = 0.003 millimolar, Km_P3G = 0.53 millimolar, Km_ADP = 0.2 millimolar, Km_ATP = 0.3 millimolar, Keq_PGK = 3200, v_max = 1306.45 flux
  v_PGK = v_max / (Km_P3G * Km_ATP) * (Keq_PGK * BPG * ADP - P3G * ATP) / ((1 + BPG / Km_BPG + P3G / Km_P3G) * (1 + ATP / Km_ATP + ADP / Km_ADP))
Component v_PYK
  values: Km_PEP = 0.14 millimolar, Km_PYR = 21 millimolar, Km_ADP = 0.53 millimolar, Km_ATP = 1.5 millimolar, Keq_PYK = 6500, v_max = 1088.71 flux
  v_PYK = v_max / (Km_PEP * Km_ADP) * (PEP * ADP - PYR * ATP / Keq_PYK) / ((1 + PEP / Km_PEP + PYR / Km_PYR) * (1 + ATP / Km_ATP + ADP / Km_ADP))
Component v_GLT
  values: Km_Glco = 1.1918 millimolar, Km_Glci = 1.1918 millimolar, Keq_Glc = 1, v_max = 97.264 flux
  v_GLT = v_max * (GLCo - GLCi / Keq_Glc) / (Km_Glco * (1 + GLCo / Km_Glco + GLCi / Km_Glci + 0.91 * GLCo * GLCi / (Km_Glci * Km_Glco)))
Component v_ALD
  values: Km_F16P = 0.3 millimolar, Km_GAP = 2 millimolar, Km_GAPi = 10 millimolar, Km_DHAP = 2.4 millimolar, Keq_ALD = 0.069 millimolar, v_max = 322.258 flux
  v_ALD = v_max / Km_F16P * (F16P - Keq_TPI / (1 + Keq_TPI) * TRIO * 1 / (1 + Keq_TPI) * TRIO / Keq_ALD) / (1 + F16P / Km_F16P + Keq_TPI / (1 + Keq_TPI) * TRIO / Km_GAP + 1 / (1 + Keq_TPI) * TRIO / Km_DHAP + Keq_TPI / (1 + Keq_TPI) * TRIO * 1 / (1 + Keq_TPI) * TRIO / (Km_GAP * Km_DHAP) + F16P * Keq_TPI / (1 + Keq_TPI) * TRIO / (Km_GAPi * Km_F16P))
Component v_PDC
  values: nPDC = 1.9, Km_PYR = 4.33 millimolar, v_max = 174.194 flux
  v_PDC = v_max * PYR^nPDC / Km_PYR^nPDC / (1 + PYR^nPDC / Km_PYR^nPDC)
Component v_ADH
  values: Km_NAD = 0.17 millimolar, Km_NADH = 0.11 millimolar, Km_ACE = 1.11 millimolar, Km_ETOH = 17 millimolar, Ki_NADH = 0.031 millimolar, Ki_NAD = 0.92 millimolar, Ki_ACE = 1.1 millimolar, Ki_ETOH = 90 millimolar, v_max = 810 flux, Keq_ADH = 6.9e-05
  v_ADH = -v_max / (Ki_NAD * Km_ETOH) * (NAD * ETOH - NADH * ACE / Keq_ADH) / (1 + NAD / Ki_NAD + Km_NAD * ETOH / (Ki_NAD * Km_ETOH) + Km_NADH * ACE / (Ki_NADH * Km_ACE) + NADH / Ki_NADH + NAD * ETOH / (Ki_NAD * Km_ETOH) + Km_NADH * NAD * ACE / (Ki_NAD * Ki_NADH * Km_ACE) + Km_NAD * ETOH * NADH / (Ki_NAD * Km_ETOH * Ki_NADH) + NADH * ACE / (Ki_NADH * Km_ACE) + NAD * ETOH * ACE / (Ki_NAD * Km_ETOH * Ki_ACE) + ETOH * NADH * ACE / (Ki_ETOH * Ki_NADH * Km_ACE))
Component v_ATP
  values: Km_ATPase = 33.7 first order rate constant
  v_ATP = Km_ATPase * ATP
Component v_PFK
  values: v_max = 182.903 flux, gR = 5.12, L0 = 0.66 per millimolar2, Km_F6P = 0.1 millimolar, Km_ATP = 0.71 millimolar, CATP = 3 millimolar, Km_AMP = 0.0995 millimolar, CAMP = 0.0845, Ki_ATP = 0.65 millimolar, Ci_ATP = 100, Km_F26BP = 0.000682 millimolar, CF26BP = 0.0174, Km_F16BP = 0.111 millimolar, CF16BP = 0.397
  v_PFK = v_max * gR * F6P / Km_F6P * ATP / Km_ATP * R / (R^2 + L * T^2)
  R = 1 + F6P / Km_F6P + ATP / Km_ATP + gR * F6P / Km_F6P * ATP / Km_ATP
  L = L0 * ((1 + Ci_ATP * ATP / Ki_ATP) / (1 + ATP / Ki_ATP))^2 * ((1 + CAMP * AMP / Km_AMP) / (1 + AMP / Km_AMP))^2 * ((1 + CF26BP * F26P / Km_F26BP + CF16BP * F16P / Km_F16BP) / (1 + F26P / Km_F26BP + F16P / Km_F16BP))^2
  T = 1 + CATP * ATP / Km_ATP
Component v_G3PDH
  values: Km_DHAP = 0.4 millimolar, Km_GLY = 1 millimolar, Km_NADH = 0.023 millimolar, Km_NAD = 0.93 millimolar, Keq_G3PDH = 4300, v_max = 70.15 flux
  v_G3PDH = v_max / (Km_DHAP * Km_NADH) * (1 / (1 + Keq_TPI) * TRIO * NADH - GLY * NAD / Keq_G3PDH) / ((1 + 1 / (1 + Keq_TPI) * TRIO / Km_DHAP + GLY / Km_GLY) * (1 + NADH / Km_NADH + NAD / Km_NAD))
Component v_succinate
  values: Km_succinate = 21.4 first order rate constant
  v_succinate = Km_succinate * ACE
Component v_glycogen
  values: v_glycogen = 6 flux
Component v_trehalose
  values: v_trehalose = 2.4 flux

This is Understanding Yeast Glycolysis in Terms of the in vitro Kinetics of the Constituent Enzymes (CellML model, repository physiomelinks/circulatory_autogen).

Publication: PMID 10951190

This CellML runs in both PCEnv and COR to recreate the published results. The units have been checked and they are consistent. This particular CellML model is based on a Matlab file which, in turn, was exported from the working SBML file in the BioModels database. There are several subtle differences between the published paper and the working Matlab code which have been previously documented by the BioModels curators. In brief these are: in the kinetic law for ADH the species a should denote NAD and b Ethanol the last term in the equation should read bpq/(Kib Kiq Kp) and the rate equation for the PFK contains two errors: the R term should read: R = 1 + lambda1 + lambda2 + gR lambda1 lambda2 and the last term in the L equation should be squared. Also there are slight differences in the parameterisation of the model depending on whether it comes from the JWS or the BioModels database and, for Vmax values, please note that there is a conversion factor of approxinately 270 to convert from U/mg-protein as shown in Table 1 of the paper to mmol/(min*L_cytosol).
In April 2003 the human genome sequence was completed. One of the greatest challenges currently facing biologists is the elucidation of the molecular function of the proteins encoded by the genes. Traditionally, the approach has been to isolate these proteins and then characterise them in vitro. More recently, scientists have begun to question whether this will generate an accurate picture of how these proteins behave within a functional cell (in vivo). It is highly likely that the environment within a living cell is very different from the conditions within a test tube. Interacting metabolites, intracellular compartmentation, and enzyme concentrations are all likely to differ. The question to be asked is whether these differences between in vitro and in vivo conditions seriously affect scientists' understanding of the functional behaviour of the living cell.
The paper described here by Teusink et al. (2000) asks the question: can the behaviour of biochemical pathways be described by simply combining the properties of the components in isolation? In other words, can the in vivo behaviour of yeast glycolysis be understood in terms of the in vitro kinetic properties of the constituent enzymes? Based on in vitro, experimentally determined enzyme kinetics data, they developed a mathematical model of the glycolysis pathway in the yeast Saccharomyces cerevisiae. The simulation results from this model were then compared with recorded fluxes and metabolite levels in living cells under similar conditions. They employed mathematical modelling to test whether knowledge of the in vitro kinetic properties of the glycolytic enzymes allows a good understanding of the overall pathway behaviour in vivo.
The model includes most enzymes in the glycolysis pathway (see the figure below). A set of ordinary differential equations was used to represent the time-dependence of the metabolite concentrations. Reversible Michaelis-Menten and irreversible Hill kinetics were amongst the types of enzymes kinetics included in the model equations.
The complete original paper reference is cited below:
Can yeast glycolysis be understood in terms of in vitro kinetics of the constituent enzymes? Testing biochemistry, Bas Teusink, Jutta Passarge, Corinne A. Reijenga, Eugenia Esgalhado, Coen C. van der Weijden, Mike Schepper, Michael C. Walsh, Barbara M. Bakker, Karel van Dam, Hans V. Westerhoff, and Jacky L. Snoep, 2000, European Journal of Biochemistry , 267, 5313-5329. Full text and PDF versions of the article are available to journal subscribers.) PubMed ID: 10951190
Model simulations revealed that the orginal question posed does not have a simple answer. For half of the enzymes studied, the in vitro kinetics did describe the in vivo activity. However, the other half of the enzymes analysed, they were larger deviations between their in vitro and in vivo characteristics.